Type: protein
Organism: Homo sapiens

Curated causal relations that act on it:
1. KLF8 (Krueppel-like factor 8) up-regulates the activity of [this protein] by binding.
  Evidence (PMID 10756197; Mus musculus, NIH-3T3 cell): Here we report the characterisation of KLF8/ZNF741/BKLF3 (KLF8). We demonstrate that this protein is able to bind CACCC-boxes in DNA and can repress gene expression by associating with CtBP co-repressors.
2. STUB1 (E3 ubiquitin-protein ligase CHIP) destabilizes [this protein] by ubiquitination.
  Evidence (PMID 23410750; Homo sapiens): Our data showed that CHIP depletion resulted in up-regulation of the steady-state level of [this protein] ( Fig. 1 B) and that CHIP ubiquitinated [this protein] for proteasomal degradation ( Fig. 3 A).

Regulated entity: CTBP2
Identifier: P56545
Protein name: C-terminal-binding protein 2